# ID4 (inhibitor of DNA binding 4)

Organism: Homo sapiens
Source: CollecTRI2
Regulator class: DNA-binding transcription factor
Content: signed links from curated resources and from text mining of abstracts (ExTRI2); counts in brackets are statements of an increase or a decrease

Activated targets (28):
- VIM (vimentin): ExTRI2; PMID 24122992
- PDGFB (platelet derived growth factor subunit B): ExTRI2; PMID 28327358
- TF (transferrin): ExTRI2; PMID 11316735
- PLP1 (proteolipid protein 1): ExTRI2; PMID 16862533
- AKT1 (AKT serine/threonine kinase 1): ExTRI2; PMID 33936204
- ABCC3 (ATP binding cassette subfamily C member 3): ExTRI2 (2 up, 0 down); PMID 21531766
- VEGFA (vascular endothelial growth factor A): ExTRI2 (2 up, 0 down); PMID 29921315, 28652379, 23132729, 35710947
- NKX3-1 (NK3 homeobox 1): ExTRI2 (3 up, 0 down); PMID 23786676, 24921661
- MAG (myelin associated glycoprotein): ExTRI2; PMID 16862533
- TP53 (tumor protein p53): ExTRI2 (2 up, 0 down); PMID 27911860, 24330748
- DCTN6 (dynactin subunit 6): ExTRI2; PMID 24122992
- RBPJ (recombination signal binding protein for immunoglobulin kappa J region): ExTRI2; PMID 32328189
- CDH1 (cadherin 1): ExTRI2 (3 up, 0 down); PMID 31847356, 38188675, 24122992, 33936204
- MDM4 (MDM4 regulator of p53): ExTRI2; PMID 32328189
- JAG1 (jagged canonical Notch ligand 1): ExTRI2; PMID 18676808
- CEBPA (CCAAT enhancer binding protein alpha): ExTRI2; PMID 20460371
- MMP7 (matrix metallopeptidase 7): ExTRI2; PMID 33936204
- SOX2 (SRY-box transcription factor 2): ExTRI2, TRRUST, SIGNOR (5 up, 1 down); PMID 23613880, 21531766
- CXCL8 (C-X-C motif chemokine ligand 8): ExTRI2 (2 up, 0 down); PMID 19783986, 29921315
- BBC3 (BCL2 binding component 3): ExTRI2; PMID 24330748
- CXCL1 (C-X-C motif chemokine ligand 1): ExTRI2 (2 up, 0 down); PMID 19783986, 29921315
- CDKN1A (cyclin dependent kinase inhibitor 1A): ExTRI2 (3 up, 0 down); PMID 25778840, 24330748, 24122992
- BAX (BCL2 associated X, apoptosis regulator): ExTRI2; PMID 24330748
- ABCC6 (ATP binding cassette subfamily C member 6): ExTRI2, NTNU Curated (2 up, 0 down); PMID 21531766
- CDKN2A (cyclin dependent kinase inhibitor 2A): ExTRI2; PMID 24122992
- MITF (melanocyte inducing transcription factor): ExTRI2; PMID 25363621
- MGP (matrix Gla protein): ExTRI2 (2 up, 0 down); PMID 23132729, 20453881
- MLANA (melan-A): ExTRI2; PMID 25363621

Repressed targets (26):
- AR (androgen receptor): ExTRI2 (3 up, 2 down); PMID 27462022, 23786676, 28252832
- ASCL1 (achaete-scute family bHLH transcription factor 1): ExTRI2; PMID 31552825
- BRCA1 (BRCA1 DNA repair associated): ExTRI2, TRRUST, GEREDB, NTNU Curated (1 up, 7 down); PMID 12032322, 17016441, 16582598, 24475217, 26259780, 11136250, 15530557, 22538771 and 2 more
- CSN2 (casein beta): ExTRI2; PMID 14633621
- E2F1 (E2F transcription factor 1): ExTRI2; PMID 24122992
- ESR1 (estrogen receptor 1): ExTRI2 (0 up, 3 down); PMID 25038044, 30139383
- FKBP4 (FKBP prolyl isomerase 4): ExTRI2; PMID 28252832
- FOXA1 (forkhead box A1): ExTRI2; PMID 25038044
- FSHR (follicle stimulating hormone receptor): ExTRI2; PMID 19059411
- GFAP (glial fibrillary acidic protein): ExTRI2; PMID 22380883
- ID1 (inhibitor of DNA binding 1): ExTRI2 (1 up, 1 down); PMID 34502541, 23786676
- KRT18 (keratin 18): ExTRI2; PMID 33936204
- MAPK14 (mitogen-activated protein kinase 14): ExTRI2 (0 up, 4 down); PMID 22069192
- MBP (myelin basic protein): ExTRI2, NTNU Curated (0 up, 3 down); PMID 16862533
- MIR107 (microRNA 107): ExTRI2; PMID 32054109
- MMP2 (matrix metallopeptidase 2): ExTRI2 (1 up, 3 down); PMID 24413082, 33936204
- MYC (MYC proto-oncogene, bHLH transcription factor): ExTRI2; PMID 23786676
- PPARG (peroxisome proliferator activated receptor gamma): ExTRI2 (1 up, 1 down); PMID 20628571, 20460371
- SMAD2 (SMAD family member 2): ExTRI2; PMID 32103990
- SMAD3 (SMAD family member 3): ExTRI2; PMID 32103990
- SPP1 (secreted phosphoprotein 1): ExTRI2 (1 up, 3 down); PMID 31550547, 30884976
- TCF12 (transcription factor 12): ExTRI2 (0 up, 2 down); PMID 33554073
- TGFB1 (transforming growth factor beta 1): ExTRI2 (1 up, 1 down); PMID 23132729, 32103990
- TGFBR1 (transforming growth factor beta receptor 1): ExTRI2; PMID 36263050
- TWIST1 (twist family bHLH transcription factor 1): ExTRI2; PMID 24413082
- UGT8 (UDP glycosyltransferase 8): ExTRI2 (0 up, 2 down); PMID 16862533

Targets with no sign in the literature, given a positive sign by the database's default rules (14):
- NOS2 (nitric oxide synthase 2): ExTRI2; PMID 28327358
- KIT (KIT proto-oncogene, receptor tyrosine kinase): ExTRI2; PMID 25568304
- STRA8 (stimulated by retinoic acid 8): ExTRI2; PMID 25568304
- SOHLH2 (spermatogenesis and oogenesis specific basic helix-loop-helix 2): ExTRI2; PMID 25568304
- SOX9 (SRY-box transcription factor 9): ExTRI2; PMID 23786676
- BGLAP (bone gamma-carboxyglutamate protein): ExTRI2; PMID 30884976
- CLOCK (clock circadian regulator): ExTRI2; PMID 34502541
- YAP1 (Yes1 associated transcriptional regulator): ExTRI2; PMID 32054109
- EREG (epiregulin): ExTRI2; PMID 16582598
- LRRC34 (leucine rich repeat containing 34): ExTRI2; PMID 32299535
- BDNF (brain derived neurotrophic factor): ExTRI2; PMID 33993270
- CCN2 (cellular communication network factor 2): ExTRI2; PMID 32054109
- PPP3CA (protein phosphatase 3 catalytic subunit alpha): ExTRI2; PMID 32054109
- CKM (creatine kinase, M-type): ExTRI2; PMID 10047451
